MNXR100482: Carboxylic acid dissociation

Reaction: hydrogencarbonate + H(+) = CO2 + H2O
Mass and charge balanced.
Compounds:
- hydrogencarbonate (MNXM1094693; chebi:17544), CHO3, charge -1, SMILES [H]OC(=O)[O-]
- H(+) (MNXM1; mnx:PROTON), H, charge 1, SMILES [H+]
- CO2 (MNXM13; chebi:16526), CO2, charge 0, SMILES O=C=O
- H2O (WATER; mnx:WATER), H2O, charge 0, SMILES [H]O[H]
EC numbers: 4.2.1.1 (carbonic anhydrase)

The same reaction in each source database:
- BiGG H2CO3D (Carboxylic acid dissociation): Carbonic acid = CO2 CO2 + H2O H2O
- BiGG H2CO3Dm (Carboxylic acid dissociation): Carbonic acid = CO2 CO2 + H2O H2O
- BiGG HCO3E (HCO3 equilibration reaction): H+ + Bicarbonate = CO2 CO2 + H2O H2O
- BiGG HCO3E_1_cx (Carbonic anhydrase): H2O H2O + CO2 CO2 = H+ + Bicarbonate
- BiGG HCO3Ee (HCO3 equilibration reaction, extracellular): H+ + Bicarbonate = CO2 CO2 + H2O H2O
- BiGG HCO3Ehi (Carbonate dehydratase (HCO3 equilibration reaction), irreversible, chloroplast): CO2 CO2 + H2O H2O = H+ + Bicarbonate
- BiGG HCO3Em (HCO3 equilibration reaction): H+ + Bicarbonate = CO2 CO2 + H2O H2O
- BiGG HCO3En (HCO3 equilibrium reaction nuclear): H+ + Bicarbonate = CO2 CO2 + H2O H2O
- KEGG R00132 (carbonate hydro-lyase (carbon-dioxide-forming); carbonic acid hydro-lyase): Carbonic acid <=> CO2 + H2O
- KEGG R10092 (carbonate hydro-lyase (carbon-dioxide-forming)): HCO3- + H+ <=> CO2 + H2O
- MetaCyc RXN0-5224: hydrogen carbonate + H+ <=> CO2 + H2O
- Rhea 10748: hydrogencarbonate + H(+) = CO2 + H2O
- SABIO-RK 703: Dihydrogen carbonate = H2O + CO2
- ModelSEED rxn00102 (carbonate hydro-lyase (carbon-dioxide-forming); Carbonic acid hydro-lyase; HCO3 equilibration reaction; HCO3 equilibrium reaction; HCO3equilibrationreaction; R00132; anhydrase; carbonate anhydrase; carbonate dehydratase; carbonate dehydratase (HCO3 equilibration reaction); carbonate hydro-lyase; carbonic acid anhydrase; carbonic acid hydro-lyase; carbonic anhydrase; carbonic anhydrase A; carbonic dehydratase; carboxyanhydrase; carboxylic acid dissociation; carboxylicaciddissociation; dissolution of carbon dioxide): H+ + H2CO3 = H2O + CO2
- ModelSEED rxn26146 (RXN0-5224.d; Carbonic acid hydro-lyase; HCO3 equilibration reaction; HCO3 equilibrium reaction; HCO3equilibrationreaction; anhydrase; carbonate anhydrase; carbonate dehydratase; carbonate dehydratase (HCO3 equilibration reaction); carbonate hydro-lyase; carbonate hydro-lyase (carbon-dioxide-forming); carbonic acid anhydrase; carbonic acid hydro-lyase; carbonic anhydrase; carbonic anhydrase A; carbonic dehydratase; carboxyanhydrase; carboxylic acid dissociation; carboxylicaciddissociation; dissolution of carbon dioxide): H+ + H2CO3 = H2O + CO2
- ModelSEED rxn27740 (carbonate dehydratase; CARBODEHYDRAT-RXN.m; Carbonic acid hydro-lyase; HCO3 equilibration reaction; HCO3 equilibrium reaction; HCO3equilibrationreaction; anhydrase; carbonate anhydrase; carbonate dehydratase (HCO3 equilibration reaction); carbonate hydro-lyase; carbonate hydro-lyase (carbon-dioxide-forming); carbonic acid anhydrase; carbonic acid hydro-lyase; carbonic anhydrase; carbonic anhydrase A; carbonic dehydratase; carboxyanhydrase; carboxylic acid dissociation; carboxylicaciddissociation; dissolution of carbon dioxide): H+ + H2CO3 = H2O + CO2
- ModelSEED rxn27741 (carbonate dehydratase; CARBODEHYDRAT-RXN.p; Carbonic acid hydro-lyase; HCO3 equilibration reaction; HCO3 equilibrium reaction; HCO3equilibrationreaction; anhydrase; carbonate anhydrase; carbonate dehydratase (HCO3 equilibration reaction); carbonate hydro-lyase; carbonate hydro-lyase (carbon-dioxide-forming); carbonic acid anhydrase; carbonic acid hydro-lyase; carbonic anhydrase; carbonic anhydrase A; carbonic dehydratase; carboxyanhydrase; carboxylic acid dissociation; carboxylicaciddissociation; dissolution of carbon dioxide): H+ + H2CO3 = H2O + CO2
- ModelSEED rxn30392 (HCO3 equilibrium reaction, nuclear; Carbonic acid hydro-lyase; HCO3 equilibration reaction; HCO3 equilibrium reaction; HCO3En; HCO3equilibrationreaction; anhydrase; carbonate anhydrase; carbonate dehydratase; carbonate dehydratase (HCO3 equilibration reaction); carbonate hydro-lyase; carbonate hydro-lyase (carbon-dioxide-forming); carbonic acid anhydrase; carbonic acid hydro-lyase; carbonic anhydrase; carbonic anhydrase A; carbonic dehydratase; carboxyanhydrase; carboxylic acid dissociation; carboxylicaciddissociation; dissolution of carbon dioxide): H2O + CO2 = H+ + H2CO3
- ModelSEED rxn37640 (RXN0-5224.w; Carbonic acid hydro-lyase; HCO3 equilibration reaction; HCO3 equilibrium reaction; HCO3equilibrationreaction; anhydrase; carbonate anhydrase; carbonate dehydratase; carbonate dehydratase (HCO3 equilibration reaction); carbonate hydro-lyase; carbonate hydro-lyase (carbon-dioxide-forming); carbonic acid anhydrase; carbonic acid hydro-lyase; carbonic anhydrase; carbonic anhydrase A; carbonic dehydratase; carboxyanhydrase; carboxylic acid dissociation; carboxylicaciddissociation; dissolution of carbon dioxide): H+ + H2CO3 = H2O + CO2
- VMH H2CO3D: Water + Carbon dioxide => h + Bicarbonate
- VMH H2CO3Dm: Water + Carbon dioxide => h + Bicarbonate
- VMH r1418: h + Bicarbonate => Water + Carbon dioxide
